Automatic matches of the figure's words to Homo sapiens gene names (unchecked): PIK3R6, PIK3R4, KIDINS220, VEGFC, FLT1, PIK3R5, VEGFB, FLT4, PIK3CA, KDR, PIK3CB, AKT1, AKT2, PIK3CG, VEGFA, PIK3CD, PGF, PIK3R3, AKT3, VEGFD

Caption: Kidins220, regulated by miR-4638-5p, binds to the VEGFR2 and VEGFR3 and promotes interaction between VEGF and VEGFR as a co-receptor (auxiliary receptors) of VEGFR, so that VEGF/PI3K/AKT signaling pathway is activated to promote proliferation and mimicry formation and suppress apoptosis of PCa cells. AKT activation also consequently increases the expression level and secretion of VEGF, which stimulates angiogenesis of endothelial cells. Therefore, miR-4638-5p inhibits these cellular process by downregulating its target gene Kidins220.
Paper: MiR-4638-5p inhibits castration resistance of prostate cancer through repressing Kidins220 expression and PI3K/AKT pathway activity. Yang Wang, et al. Oncotarget. 2016 Jul 26;7(30):47444-47464. PMC5216953, F10
Pathway figure: MiR-4638-5p inhibits castration resistance of prostate cancer through repressing Kidins220 expression and PI3K/AKT pathway activity
